Reactions with no subsystem in an unnamed organism
Subsystem of Model Exported from COBRA Toolbox (BioModels BIOMD0000001089), a genome-scale metabolic model of an unnamed organism. It holds 79 reactions and 134 genes.

1. Chorismate pyruvatemutase, EC 5.4.99.5
   Chorismate => Prephenate  (cytosol)

2. Prephenate hydro-lyase (decarboxylating), EC 4.2.1.51, 4.2.1.91
   H+ + Prephenate => H2O + CO2 + Phenylpyruvate  (cytosol)

3. Cytosine aminohydrolase, EC 3.5.4.1
   H+ + H2O + Cytosine => NH3 + Uracil  (cytosol)
   Genes: peg3_229

4. rxn30076
   H2O + L-Methionine => NH3 + 2-Oxobutyrate + MTTL  (cytosol)
   Genes: peg3_616

5. ADENODEAMIN-RXN, EC 3.5.4.4
   H+ + H2O + Adenosine => NH3 + Inosine  (cytosol)
   Genes: peg3_229

6. D-ribose transport out via ABC system, EC 3.A.1.2.-
   H2O [cytosol] + ATP [cytosol] + D-Ribose [extracellular space] => H+ [cytosol] + ADP [cytosol] + Phosphate [cytosol] + D-Ribose [cytosol]
   Genes: peg9_1654 and peg9_1581

7. ribose transport in via proton symporter
   H+ [extracellular space] + D-Ribose [extracellular space] => H+ [cytosol] + D-Ribose [cytosol]
   Genes: peg3_1393

8. AIRC
   CO2 + AIR => H+ + 5'-Phosphoribosyl-4-carboxy-5-aminoimidazole  (cytosol)
   Genes: peg9_1155 and peg9_1156

9. Xanthosine-5'-phosphate:L-glutamine amido-ligase (AMP-forming), EC 6.3.5.2
   H2O + ATP + L-Glutamine + XMP => PPi + 3 H+ + L-Glutamate + AMP + GMP  (cytosol)
   Genes: peg9_1227

10. L-Alanine:2-oxoglutarate aminotransferase, EC 2.6.1.2
   2-Oxoglutarate + L-Alanine <=> L-Glutamate + Pyruvate  (cytosol)

11. 2-acetolactate pyruvate-lyase (carboxylating), EC 2.2.1.6
   H+ + 2 Pyruvate => CO2 + ALCTT  (cytosol)
   Genes: peg9_1620 or peg9_1349

12. spontaneous reaction
   H+ + ALCTT + 0.5 O2 <=> H2O + CO2 + DTYL  (cytosol)

13. L_Glutamate_transport
   H2O [cytosol] + ATP [cytosol] + L-Glutamate [extracellular space] <=> H+ [cytosol] + ADP [cytosol] + L-Glutamate [cytosol] + Phosphate [cytosol]
   Genes: peg3_1292

14. PROT
   3.5332 H2O + 0.0281 L-Serine + 3.5332 ATP + 0.0316 L-Glutamate + 0.0733 Glycine + 0.0258 L-Aspartate + 0.0458 L-Phenylalanine + 0.0935 L-Alanine + 0.0401 L-Arginine + 0.0613 L-Leucine + 0.0351 L-Glutamine + 0.0306 L-Proline + 0.0182 L-Tyrosine + 0.0182 L-Methionine + 0.0436 L-Isoleucine + 0.1219 L-Lysine + 0.0317 L-Threonine + 0.0177 L-Tryptophan + 0.0366 L-Histidine + 0.0417 L-Valine + 0.0258 L-Asparagine => 3.5332 H+ + 3.5332 ADP + 3.5332 Phosphate + Protein  (cytosol)
   Genes: peg3_1544 and peg3_1464 and peg3_1528 and peg3_1538 and peg3_1193 and peg3_1536 and peg3_539 and peg3_1533 and peg3_421 and peg3_1466 and peg3_204 and peg3_767 and (peg3_1470 or peg3_205) and peg3_1206 and peg3_326 and peg3_1546 and peg3_1465 and peg3_764 and peg3_1511 and peg3_1641 and peg3_423 and peg3_1543 and peg3_1539 and peg3_1530 and peg3_766 and peg3_1520 and peg3_1555 and peg3_267 and peg3_1640 and peg3_1560 and peg3_1545 and peg3_80 and peg3_262 and peg3_422 and peg3_1534 and peg3_1547 and peg3_648 and peg3_1512 and peg3_1529 and peg3_1554 and peg3_225 and peg3_1532 and peg3_1522 and peg3_558 and peg3_1602 and peg3_811 and peg3_1061 and peg3_1540 and peg3_1523 and peg3_1541 and peg3_807 and peg3_1414 and peg3_305 and peg3_538 and peg3_1535 and peg3_335 and peg3_79 and peg3_1179 and peg3_1524 and peg3_1531 and peg3_545 and peg3_424 and peg3_64 and peg3_595 and peg3_1181 and peg3_307 and peg3_63 and unknown gene and peg3_1537 and peg3_420 and peg3_261 and peg3_1088 and peg3_1177 and peg3_1542 and peg3_1036 and peg3_1436 and peg3_57

15. BIOMASS_LM
   30.651 H2O + 5e-05 CoA + 30.651 ATP + 5e-05 NAD + 5e-05 Riboflavin + 5e-05 Fe2+ + 5e-05 Zn2+ + 5e-05 Mg + 5e-05 Thiamin + 5e-05 K+ + 5e-05 fe3 + 5e-05 Mn2+ + 5e-05 Co2+ + 5e-05 Cl- + 5e-05 FAD + 5e-05 Folate + 5e-05 Sulfate + 5e-05 Ca2+ + 0.0735 Lipid + 0.0112 LTA + 0.1327 PG + 0.1303 POLYS + 2.7752 Protein + 0.0887 DNA + 0.216 RNA => 30.651 H+ + 30.651 ADP + 30.651 Phosphate + BIOMASS_LM  (cytosol)

16. RNA
   2.4 H2O + 2.4 ATP + 0.2 CMP + 0.262 AMP + 0.216 UMP + 0.322 GMP => 2.4 H+ + 2.4 ADP + 2.4 Phosphate + RNA  (cytosol)
   Genes: peg3_23 and peg3_1603 and peg3_1282 and peg3_1521 and unknown genes and peg3_880 and peg3_405 and peg3_1283 and unknown gene and peg3_202 and peg3_879 and unknown gene

17. Deoxyribokinase, EC 2.7.1.15
   ATP + 5'-deoxyribose => H+ + ADP + deoxyribose-5-phosphate  (cytosol)
   Genes: peg9_1080

18. D-fructose transport in via proton symport
   H+ [extracellular space] + D-Fructose [extracellular space] => H+ [cytosol] + D-Fructose [cytosol]

19. MannitolDhyd
   NAD + D-Mannitol <=> H+ + NADH + D-Fructose  (cytosol)

20. sucrose transport in via proton symport
   H+ [extracellular space] + Sucrose [extracellular space] => H+ [cytosol] + Sucrose [cytosol]

21. G6PDH1, EC 1.1.1.388
   NAD + D-glucose-6-phosphate <=> H+ + NADH + 6-phospho-D-glucono-1-5-lactone  (cytosol)

22. L_Alanine_Transport
   H+ [extracellular space] + L-Alanine [extracellular space] <=> H+ [cytosol] + L-Alanine [cytosol]
   Genes: peg3_1213

23. D_Alanine_Transport
   H+ [extracellular space] + D-Alanine [extracellular space] <=> H+ [cytosol] + D-Alanine [cytosol]
   Genes: peg3_1213

24. rxn11314
   6.08 D-Alanine + 9.76 UDP-galactose + (glycerol phosphate)(16) => 9.76 UDP + D-alanyl-D-galactosyl-poly(glycerol phosphate)  (cytosol)

25. rxn11315
   Diglucosyl-diacylglycerol + D-alanyl-D-galactosyl-poly(glycerol phosphate) => H2O + LTA  (cytosol)

26. L_Arginine_Transport
   H2O [cytosol] + ATP [cytosol] + L-Arginine [extracellular space] <=> H+ [cytosol] + ADP [cytosol] + Phosphate [cytosol] + L-Arginine [cytosol]
   Genes: peg3_1292

27. L_Aspartate_Transport
   H2O [cytosol] + ATP [cytosol] + L-Aspartate [extracellular space] <=> H+ [cytosol] + ADP [cytosol] + Phosphate [cytosol] + L-Aspartate [cytosol]
   Genes: peg9_1719 or peg9_1720 or peg9_1721

28. L-aspartate:L-glutamine amido-ligase (AMP-forming), EC 6.3.5.4
   H2O + ATP + L-Aspartate + L-Glutamine => PPi + 2 H+ + L-Glutamate + AMP + L-Asparagine  (cytosol)

29. L_Asparagine_Transport
   H+ [extracellular space] + L-Asparagine [extracellular space] <=> H+ [cytosol] + L-Asparagine [cytosol]
   Genes: peg3_1430 or peg3_1291 or peg3_593 or peg9_594

30. ASNS2, EC 6.3.1.1, 6.3.5.4
   ATP + L-Aspartate + NH3 => PPi + 2 H+ + AMP + L-Asparagine  (cytosol)

31. L-Aspartate racemase, EC 5.1.1.13
   L-Aspartate <=> D-Aspartate  (cytosol)

32. rxn11312
   N-acetylmuramoyl-(N-acetyl-D-glucosamine)-L-alanyl-D-glutamyl-L-lysyl-D-alanyl-D-alanine-diphosphoundecaprenol + D-Aspartate => L-Alanine + Bactoprenyl diphosphate + PG  (cytosol)

33. L_Cysteine_Transport
   H2O [cytosol] + ATP [cytosol] + L-Cysteine [extracellular space] <=> H+ [cytosol] + ADP [cytosol] + L-Cysteine [cytosol] + Phosphate [cytosol]
   Genes: peg9_1719 or peg9_1720 or peg9_1721 or peg9_1722

34. Glycine_Transport
   H+ [extracellular space] + Glycine [extracellular space] <=> H+ [cytosol] + Glycine [cytosol]
   Genes: peg3_1213

35. L_Histidine_Transport
   H2O [cytosol] + ATP [cytosol] + L-Histidine [extracellular space] <=> H+ [cytosol] + ADP [cytosol] + Phosphate [cytosol] + L-Histidine [cytosol]
   Genes: peg9_119

36. Ornithine_Transport
   H2O [cytosol] + ATP [cytosol] + Ornithine [extracellular space] <=> H+ [cytosol] + ADP [cytosol] + Phosphate [cytosol] + Ornithine [cytosol]
   Genes: peg3_1430 or peg3_1291 or peg3_593

37. L_Phenylalanine_Transport
   H+ [extracellular space] + L-Phenylalanine [extracellular space] <=> H+ [cytosol] + L-Phenylalanine [cytosol]
   Genes: peg9_119

38. L_Proline_Transport1
   H2O [cytosol] + ATP [cytosol] + L-Proline [extracellular space] => H+ [cytosol] + ADP [cytosol] + Phosphate [cytosol] + L-Proline [cytosol]
   Genes: peg9_1502 or peg9_1503

39. L_Proline_Transport2
   H+ [extracellular space] + L-Proline [extracellular space] <=> H+ [cytosol] + L-Proline [cytosol]
   Genes: peg9_1213 or peg9_1355

40. L_Serine_Transport
   H+ [extracellular space] + L-Serine [extracellular space] <=> H+ [cytosol] + L-Serine [cytosol]
   Genes: peg9_636

41. L_Threonine_Transport
   H+ [extracellular space] + L-Threonine [extracellular space] <=> H+ [cytosol] + L-Threonine [cytosol]
   Genes: peg9_647

42. L_Tryptophan_Transport
   H+ [extracellular space] + L-Tryptophan [extracellular space] <=> H+ [cytosol] + L-Tryptophan [cytosol]
   Genes: peg9_119

43. L_Tyrosine_Transport
   H+ [extracellular space] + L-Tyrosine [extracellular space] <=> H+ [cytosol] + L-Tyrosine [cytosol]
   Genes: peg9_119

44. Lactose_Transport
   H+ [extracellular space] + LACT [extracellular space] <=> H+ [cytosol] + LACT [cytosol]

45. D-glucose transport in via proton symport
   H+ [extracellular space] + D-Glucose [extracellular space] => H+ [cytosol] + D-Glucose [cytosol]
   Genes: peg3_1393

46. L_Lactate_Transport
   H+ [extracellular space] + L-Lactate [extracellular space] <=> H+ [cytosol] + L-Lactate [cytosol]

47. D_Lactate_Transport
   H+ [extracellular space] + D-Lactate [extracellular space] <=> H+ [cytosol] + D-Lactate [cytosol]

48. Ethanol_Transport
   Ethanol [extracellular space] <=> Ethanol [cytosol]

49. Acetate_Transport
   H+ [extracellular space] + Acetate [extracellular space] <=> H+ [cytosol] + Acetate [cytosol]

50. Citrate_Transport
   H+ [extracellular space] + Citrate [extracellular space] <=> H+ [cytosol] + Citrate [cytosol]

51. ATP_maintenance
   H2O + ATP => H+ + ADP + Phosphate  (cytosol)

52. acetyl-CoA carboxylase carboxyl transferase subunit alpha
   H2O + Acetyl-CoA + ATP + CO2 => 2 H+ + ADP + Phosphate + Malonyl-CoA  (cytosol)

53. UDP-N-acetylmuramoyl-L-alanyl-D-glutamyl-L-lysine:alanyl-D-alanine, EC 6.3.2.10
   ATP + UDP-N-acetylmuramoyl-L-alanyl-D-glutamyl-L-lysine + Ala-Ala => H+ + ADP + Phosphate + UDP-N-acetylmuramoyl-L-alanyl-D-glutamyl-L-lysyl-D-alanyl-D-alanine  (cytosol)

54. UDPMurAc(oyl-L-Ala-D-gamma-Glu-L-Lys-D-Ala-D-Ala):undecaprenyl-
   Undecaprenylphosphate + UDP-N-acetylmuramoyl-L-alanyl-D-glutamyl-L-lysyl-D-alanyl-D-alanine => UMP + N-acetylmuramoyl-L-alanyl-D-glutamyl-L-lysyl-D-alanyl-D-alanine-diphosphoundecaprenol  (cytosol)

55. UDP-N-acetylglucosamine--N-acetylmuramyl-(pentapeptide) pyrophosphoryl-undecaprenol N-acetylglucosamine transferase
   UDP-N-acetylglucosamine + N-acetylmuramoyl-L-alanyl-D-glutamyl-L-lysyl-D-alanyl-D-alanine-diphosphoundecaprenol => UDP + N-acetylmuramoyl-(N-acetyl-D-glucosamine)-L-alanyl-D-glutamyl-L-lysyl-D-alanyl-D-alanine-diphosphoundecaprenol  (cytosol)

56. ATP:undecaprenol phosphotransferase, EC 2.7.1.66
   ATP + Undecaprenol <=> H+ + ADP + Undecaprenylphosphate  (cytosol)

57. rxn11301
   5.5 UDP-glucose + UDP-galactose + 5.6 dTDP-rhamnose => 6.5 UDP + 5.6 dTDP + POLYS  (cytosol)

58. DNA
   3.372 H2O + 3.372 ATP + 0.1895 dCMP + 0.1895 dGMP + 0.3105 dAMP + 0.3105 dTMP => 3.372 H+ + 3.372 ADP + 3.372 Phosphate + DNA  (cytosol)
   Genes: peg3_207 and peg3_52 and peg3_1591 and peg3_1455 and peg3_923 and peg3_1592 and unknown gene and peg3_1178 and peg3_428 and peg3_208 and peg3_24 and peg3_952 and peg3_336 and unknown gene and peg3_638 and peg3_51 and unknown gene and peg3_1587 and peg3_43 and peg3_1460 and peg3_1588 and peg3_404 and peg3_674

59. 3-oxoacyl-[acyl-carrier-protein] synthase III
   Acetyl-CoA + ACP <=> CoA + Acyl-[acyl-carrier protein]  (cytosol)

60. rxn11303
   12 H+ + 6 Malonyl-acyl-carrierprotein- + 12 NADPH + Acyl-[acyl-carrier protein] => 6 H2O + Myristoyl-ACP + 6 ACP + 6 CO2 + 12 NADP  (cytosol)

61. Fatty_acid_ATCC19254
   0.0753 Myristoyl-ACP + Glycerol-3-phosphate + 0.3184 hexadecanoyl-acp + 0.3953 Octadecenoyl-ACP + 0.1529 11,12-methylene-octadecanoyl-[acyl-carrier protein] => ACP + acylglycerol 3-phosphate  (cytosol)

62. phosphatidate cytidylyltransferase
   CTP + acylglycerol 3-phosphate <=> PPi + CDP-acylglycerol  (cytosol)

63. CDP-diacylglycerol-phosphate phosphatidyltransferase
   Glycerol-3-phosphate + CDP-acylglycerol <=> CMP + lysophosphatidylglycerol 1-phosphate  (cytosol)

64. phosphatidylglycerophosphatase
   H2O + lysophosphatidylglycerol 1-phosphate => Phosphate + lysophosphatidylglycerol  (cytosol)

65. Lipid biosynthesis
   0.189 Phosphatidylglycerol + 0.043 lysophosphatidylglycerol + 0.425 Cardiolipin + 0.04 Glcbeta1->3acyl2Gro + 0.303 Diglucosyl-diacylglycerol => Lipid  (cytosol)

66. Fatty_acid2_ATCC19254
   0.1506 Myristoyl-ACP + Glycerol-3-phosphate + 0.6367 hexadecanoyl-acp + 0.7905 Octadecenoyl-ACP + 0.3057 11,12-methylene-octadecanoyl-[acyl-carrier protein] => 2 ACP + 1,2-diacyl-sn-glycerol 3-phosphate  (cytosol)

67. CTP:phosphatidate cytidyltransferase, EC 2.7.7.41
   CTP + 1,2-diacyl-sn-glycerol 3-phosphate <=> PPi + H+ + CDP-diacylglycerol  (cytosol)

68. CDPdiacylglycerol:sn-glycerol-3-phosphate 3-phosphatidyltransferase, EC 2.7.8.5
   Glycerol-3-phosphate + CDP-diacylglycerol <=> CMP + Phosphatidylglycerophosphate  (cytosol)

69. Phosphatidylglycerophosphate phosphohydrolase, EC 3.1.3.27
   H2O + Phosphatidylglycerophosphate => H+ + Phosphate + Phosphatidylglycerol  (cytosol)

70. cardiolipin synthase, EC 2.7.8.-
   2 Phosphatidylglycerol <=> Glycerol + Cardiolipin  (cytosol)

71. ATP:glycerol 3-phosphotransferase, EC 2.7.1.30
   ATP + Glycerol => H+ + ADP + Glycerol-3-phosphate  (cytosol)

72. rxn11313
   15 H2O + Glycerol-3-phosphate + 15 Phosphatidylglycerol => 15 1,2-Diacyl-sn-glycerol + (glycerol phosphate)(16)  (cytosol)

73. ATP:1,2-diacylglycerol 3-phosphotransferase, EC 2.7.1.107
   ATP + 1,2-Diacyl-sn-glycerol => ADP + 1,2-diacyl-sn-glycerol 3-phosphate  (cytosol)

74. 1,2-Diacyl-sn-glycerol 3-phosphate phosphohydrolase, EC 3.1.3.4, 3.1.3.81
   H2O + 1,2-diacyl-sn-glycerol 3-phosphate => H+ + Phosphate + 1,2-Diacyl-sn-glycerol  (cytosol)

75. UDPglucose:1,2-diacylglycerol 3-D-glucosyltransferase, EC 2.4.1.157, 2.4.1.336
   UDP-glucose + 1,2-Diacyl-sn-glycerol => UDP + Glcbeta1->3acyl2Gro  (cytosol)

76. Diglucosyl diacylglycerol synthase, EC 2.4.1.-, 2.4.1.315
   UDP-glucose + Glcbeta1->3acyl2Gro => UDP + Diglucosyl-diacylglycerol  (cytosol)

77. rxn11306
   14 H+ + 7 Malonyl-acyl-carrierprotein- + 14 NADPH + Acyl-[acyl-carrier protein] => 7 H2O + 7 ACP + 7 CO2 + 14 NADP + hexadecanoyl-acp  (cytosol)

78. rxn11310
   15 H+ + 8 Malonyl-acyl-carrierprotein- + 15 NADPH + Acyl-[acyl-carrier protein] => 8 H2O + 8 ACP + 8 CO2 + 15 NADP + Octadecenoyl-ACP  (cytosol)

79. rxn11311
   Octadecenoyl-ACP => 11,12-methylene-octadecanoyl-[acyl-carrier protein]  (cytosol)